Ortholog: linolenate 9R-lipoxygenase
KEGG ortholog K18031
Symbol: nspLOX
EC: 1.13.11.61
